Chloroprocaine (PW126644)

Organism: Homo sapiens
Category: Drug Action

Summary:
Chloroprocaine is a local hydrochloride anesthetic typically administered through intrathecal injection. This is commonly used during labor and delivery in order to block generation and conduction of nerve impulses. The mechanism of action is thought to increase the threshold for electrical excitation and slow propagation of nerve impulses. This is through inhibiting sodium influx through voltage gated sodium channels, with the sodium flux interrupted the action potential cannot occur. This receptor site is theorized to be within the cytoplasmic portion of the sodium channel. Chloroprocaine is also hypothesized to antagonize NMDA receptors, nicotinic acetylcholine receptors and serotonin receptor ion channel complex. Chloroprocaine also acts on blood vessels to stimulate vasoconstriction thus reducing any possible bleeding. Absorption of chloroprocaine is dependent on total dose and concentration as well as route, vascularity and or presence or absence of epinephrine at the administration site. Chloroprocaine is metabolized in the plasma through hydrolysis by the pseudocholinesterase and excreted through the urine.

Proteins:
Voltage-dependent P/Q-type calcium channel subunit alpha-1A (CACNA1A, O00555); Voltage-dependent L-type calcium channel subunit beta-1 (CACNB1, Q02641); Voltage-dependent calcium channel subunit alpha-2/delta-2 (CACNA2D2, Q9NY47); Ryanodine receptor 2 (RYR2, Q92736); Tropomyosin alpha-1 chain (TPM1, P09493); Tropomyosin beta chain (TPM2, P07951); Sodium channel protein type 5 subunit alpha (SCN5A, Q14524); Potassium voltage-gated channel subfamily D member 3 (KCND3, Q9UK17); Kv channel-interacting protein 2 (KCNIP2, Q9NS61); Potassium voltage-gated channel subfamily E member 2 (KCNE2, Q9Y6J6); Potassium voltage-gated channel subfamily H member 2 (KCNH2, Q12809); Putative Dol-P-Glc:Glc(2)Man(9)GlcNAc(2)-PP-Dol alpha-1,2-glucosyltransferase (ALG10B, Q5I7T1); Potassium voltage-gated channel subfamily KQT member 1 (KCNQ1, P51787); Potassium voltage-gated channel subfamily E member 1 (KCNE1, P15382); ATP-binding cassette sub-family C member 8 (ABCC8, Q09428); ATP-sensitive inward rectifier potassium channel 8 (KCNJ8, Q15842); ATP-sensitive inward rectifier potassium channel 11 (KCNJ11, Q14654); ATP-binding cassette sub-family C member 9 (ABCC9, O60706); Inward rectifier potassium channel 2 (KCNJ2, P63252); Inward rectifier potassium channel 4 (KCNJ4, P48050); Potassium voltage-gated channel subfamily A member 5 (KCNA5, P22460); Disks large homolog 1 (DLG1, Q12959); G protein-activated inward rectifier potassium channel 1 (KCNJ3, P48549); G protein-activated inward rectifier potassium channel 4 (KCNJ5, P48544); Potassium channel subfamily K member 1 (KCNK1, O00180); Potassium/sodium hyperpolarization-activated cyclic nucleotide-gated channel 4 (HCN4, Q9Y3Q4); Voltage-dependent T-type calcium channel subunit alpha-1H (CACNA1H, O95180); Voltage-dependent T-type calcium channel subunit alpha-1G (CACNA1G, O43497); cAMP-dependent protein kinase catalytic subunit alpha (PRKACA, P17612); cAMP-dependent protein kinase type I-alpha regulatory subunit (PRKAR1A, P10644)

Compounds and other labels in the diagram:
Chloroprocaine; Sodium; Troponin

References:
PMID 14693591, PMID 30422496, PMID 9197297